ZNF646 (zinc finger protein 646)
Signalling relations curated in SPIKE. Organism: Homo sapiens.

- Interacts with: NINL (Y2H) [PMID 16189514]; UBE2I (IP) [PMID 16189514, 16713569]; TRAF2 (IP) [PMID 16189514, 16713569]; MDFI (IP) [PMID 16189514, 16713569]